# Histone-lysine N-methyltransferase EZH2 (gene EZH2, UniProt Q15910, HMDBP09013, locus 7q35-q36); also called ENX-1, Enhancer of zeste homolog 2, Lysine N-methyltransferase 6

Organism: Homo sapiens
EC: 2.1.1.356
Location: Nucleus
General function: Involved in DNA binding
Specific function: Polycomb group (PcG) protein. Catalytic subunit of the PRC2/EED-EZH2 complex, which methylates 'Lys-9' (H3K9me) and 'Lys-27' (H3K27me) of histone H3, leading to transcriptional repression of the affected target gene. Able to mono-, di- and trimethylate 'Lys-27' of histone H3 to form H3K27me1, H3K27me2 and H3K27me3, respectively. Compared to EZH2-containing complexes, it is more abundant in embryonic stem cells and plays a major role in forming H3K27me3, which is required for embryonic stem cell identity and proper differentiation. The PRC2/EED-EZH2 complex may also serve as a recruiting platform for DNA methyltransferases, thereby linking two epigenetic repression systems. Genes repressed by the PRC2/EED-EZH2 complex include HOXC8, HOXA9, MYT1, CDKN2A and retinoic acid target genes. EZH2 can also methylate non-histone proteins such as the transcription factor GATA4.
Domains: SET (PF00856), EZH2_WD-Binding (PF11616)

## Reactions
S-Adenosylmethionine + L-lysine-[histone] = S-Adenosylhomocysteine + N(6)-methyl-L-lysine-[histone] (experimental data)

## Associated metabolites
S-Adenosylmethionine; L-Lysine; S-Adenosylhomocysteine

## Gene Ontology
Biological process: negative regulation of transcription, DNA-dependent; G1 to G0 transition; S phase of mitotic cell cycle; regulation of cell proliferation; transcription, DNA-dependent; cerebellar cortex development; histone H3-K27 methylation; negative regulation of epidermal cell differentiation; negative regulation of retinoic acid receptor signaling pathway; negative regulation of striated muscle cell differentiation; negative regulation of transcription elongation from RNA polymerase II promoter; regulation of gliogenesis; regulation of protein phosphorylation
Cellular component: pronucleus; ESC/E(Z) complex
Function: nucleic acid binding; dna binding; binding
Molecular function: histone methyltransferase activity; core promoter binding; histone-lysine N-methyltransferase activity; chromatin binding; DNA binding; sequence-specific DNA binding

## References
PMID 14702039, PMID 15489334, PMID 18669648, PMID 19690332, PMID 18691976, PMID 15302935, PMID 17081983, PMID 19413330, PMID 16964243, PMID 18220336, PMID 17287340, PMID 12853948, PMID 16357870, PMID 17200670, PMID 12101246, PMID 16565220, PMID 16179254, PMID 9499421, PMID 8954776, PMID 9214638, PMID 8649418, PMID 9584199, PMID 10581039, PMID 11158321, PMID 12435631, PMID 12351676, PMID 14532106, PMID 15385962, PMID 15231737, PMID 15099518, PMID 15225548, PMID 15208672, PMID 15684044, PMID 16224021, PMID 16618801, PMID 16431907, PMID 16936726, PMID 17210787, PMID 17344414, PMID 19026781, PMID 18086877, PMID 18285464